3-deoxy-D-manno-octulosonate biosynthesis in Shewanella sp. (strain W3-18-1)

Class: Carbohydrate biosynthesis

Sub-pathway: 3-deoxy-D-manno-octulosonate from D-ribulose 5-phosphate
Step 2 of 3: 2-dehydro-3-deoxyphosphooctonate aldolase, gene kdsA (Sputw3181_3365), UniProt A1RND3, EC 2.5.1.55
  D-arabinose 5-phosphate + phosphoenolpyruvate + H2O = 3-deoxy-alpha-D-manno-2-octulosonate-8-phosphate + phosphate [RHEA:14053]
  Location: Cytoplasm
  Evidence for the pathway: by sequence model
